NUP160: innate immunity interactions
Curated in InnateDB. Organism: Homo sapiens.

EEB physically associates with NUP160 (physical association). anti bait coimmunoprecipitation, epithelial cell, prostate gland, PMID 24457600